Selected changes in glycerolipid metabolism transcript abundance
Changes in Transcript Abundance in Chlamydomonas reinhardtii following Nitrogen Deprivation Predict Diversion of Metabolism. Rachel Miller, et al. Plant Physiol. 2010 Dec;154(4):1737-1752. PMC2996024, F5

Selected changes in glycerolipid metabolism transcript abundance. Numbers indicate log2 fold change of transcript abundance following N deprivation. Enzymes labeled with an asterisk cannot be unequivocally assigned to a specific step in the metabolic pathway and are hypothetical.
